Onecut3 (MGI:MGI:1891409)
GO-CAM causal activity model. Organism: Mus musculus.

Annotated activities:
- Onecut3 has DNA-binding transcription factor activity; input Hnf4a [direct assay: PMID 11944891]
- Onecut3 has DNA-binding transcription factor activity; input Foxa2 [direct assay: PMID 11944891]
- Onecut3 has DNA-binding transcription factor activity; input Mitf [direct assay: PMID 11944891]
- Onecut3 has DNA-binding transcription factor activity; input Pdx1 [direct assay: PMID 11944891]
- Onecut3 has DNA-binding transcription factor activity; input Gck [direct assay: PMID 11944891]
- Onecut3 has DNA-binding transcription factor activity; input Ttr [direct assay: PMID 11944891]
- Onecut3 acts causally upstream of or within regulation of transcription by RNA polymerase II (input Foxa2) [direct assay: PMID 11944891]
- Onecut3 acts causally upstream of or within regulation of transcription by RNA polymerase II (input Ttr) [direct assay: PMID 11944891]
Other statements:
- Onecut3 (part of transcription regulator complex) [direct assay: PMID 11944891]